UBL7 (ubiquitin-like 7 (bone marrow stromal cell-derived))
Signalling relations curated in SPIKE. Organism: Homo sapiens.

Interacts with: RAD23A (IP) [PMID 16189514, 16713569]; BAG6 (IP) [PMID 14667819, 16713569]; ERCC1 (IP) [PMID 16189514]